Pathway: vitamin D biosynthesis
Organism: Homo sapiens (Human)

Class: Hormone biosynthesis

Member: 25-hydroxyvitamin D-1 alpha hydroxylase, mitochondrial, gene CYP27B1, UniProt O15528, EC 1.14.15.18
  calcidiol + 2 reduced [adrenodoxin] + O2 + 2 H(+) => calcitriol + 2 oxidized [adrenodoxin] + H2O [RHEA:20573] PMID:10518789, PMID:10566658, PMID:12050193, PMID:22862690, PMID:9486994
  secalciferol + 2 reduced [adrenodoxin] + O2 + 2 H(+) => calcitetrol + 2 oxidized [adrenodoxin] + H2O [RHEA:49064] PMID:10518789
  25-hydroxy-24-oxocalciol + 2 reduced [adrenodoxin] + O2 + 2 H(+) => (1S)-1,25-dihydroxy-24-oxocalciol + 2 oxidized [adrenodoxin] + H2O [RHEA:49068] PMID:22862690
  25-hydroxyvitamin D2 + 2 reduced [adrenodoxin] + O2 + 2 H(+) => 1alpha,25-dihydroxyvitamin D2 + 2 oxidized [adrenodoxin] + H2O [RHEA:49048] PMID:22862690
  Cofactors: heme
  Regulation: Activated by cardiolipin and dioleoyl phosphatidylethanolamine (DOPE), phospholipids found in the inner mitochondrial membrane. Inhibited by high substrate concentration.
  Location: Mitochondrion membrane
  Evidence for the pathway: experimental (PMID:9486994)
Member: Vitamin D 25-hydroxylase, gene CYP2R1, UniProt Q6VVX0, EC 1.14.14.24
  calciol + reduced [NADPH--hemoprotein reductase] + O2 => calcidiol + oxidized [NADPH--hemoprotein reductase] + H2O + H(+) [RHEA:32903] PMID:12867411, PMID:15465040, PMID:18511070
  vitamin D2 + reduced [NADPH--hemoprotein reductase] + O2 => 25-hydroxyvitamin D2 + oxidized [NADPH--hemoprotein reductase] + H2O + H(+) [RHEA:46580] PMID:15465040, PMID:18511070
  1alpha-hydroxyvitamin D2 + reduced [NADPH--hemoprotein reductase] + O2 => 1alpha,25-dihydroxyvitamin D2 + oxidized [NADPH--hemoprotein reductase] + H2O + H(+) [RHEA:46584] PMID:15465040, PMID:18511070
  alfacalcidol + reduced [NADPH--hemoprotein reductase] + O2 => calcitriol + oxidized [NADPH--hemoprotein reductase] + H2O + H(+) [RHEA:49272] PMID:15465040
  Cofactors: heme
  Location: Endoplasmic reticulum membrane; Peripheral membrane protein. Microsome membrane; Peripheral membrane protein
  Evidence for the pathway: curator inference (PMID:15465040, PMID:18511070)
